iJN1463: Cysteine Metabolism
Organism: Pseudomonas putida KT2440
8 reactions and 9 genes.

1. Cystathionine beta synthase, EC 4.2.1.22
   L-Homocysteine + L-Serine => L-Cystathionine + H2O  (cytosol)
   Genes: PP_0658

2. Serine O-acetyltransferase, EC 2.3.1.30
   Acetyl-CoA + L-Serine <=> O-Acetyl-L-serine + CoA  (cytosol)
   Genes: cysE or PP_0228

3. Cysteine synthase, EC 2.5.1.47, 2.5.1.65
   O-Acetyl-L-serine + Hydrogen sulfide => Acetate + L-Cysteine + H+  (cytosol)
   Genes: cysK or cysM

4. Cysteine Desulfhydrase, EC 4.4.1.28, 4.4.1.8, 4.4.1.1
   L-Cysteine + H2O => Hydrogen sulfide + Ammonium + Pyruvate  (cytosol)

5. S-sulfo-L-cysteine sulfite lyase
   2 Reduced glutathione + S-Sulfo-L-cysteine <=> L-Cysteine + Oxidized glutathione + H+ + Sulfite  (cytosol)

6. O-succinylhomoserine lyase (L-cysteine), EC 2.5.1.48
   L-Cysteine + O-Succinyl-L-homoserine => L-Cystathionine + H+ + Succinate  (cytosol)
   Genes: metB or PP_4594

7. O-acetyl-L-serine sulfhydrylase, EC 2.5.1.47
   O-Acetyl-L-serine + Thiosulfate => Acetate + S-Sulfo-L-cysteine  (cytosol)
   Genes: cysM

8. Serine O-acetyltransferase, EC 2.3.1.30
   Acetyl-CoA + L-Serine => O-Acetyl-L-serine + CoA  (cytosol)
   Genes: PP_0228 or cysE or PP_1110 or PP_3136